AhR ligands on different types of breast cancer cells
Aryl hydrocarbon receptor: An emerging player in breast cancer pathogenesis and its potential as a drug target (Review). Cong Chen, et al. Mol Med Rep. 2024 Jan;29(1). PMC10704547, F3

Effects of AhR ligands on different types of breast cancer cells. (A) TCDD, as a typical exogenous AhR ligand, affects the proliferation, apoptosis and migration/invasion via different pathways in different types of breast cancer cells. It promotes proliferation and inhibits migration/invasion in ER-positive cells, inhibits proliferation, apoptosis and migration/invasion in HER-2-positive cells, and inhibits apoptosis and promotes or inhibits proliferation and migration/invasion in TNBC cells. (B) Other PAHs and HAHs, endogenous and synthetic and pharmaceutical AhR ligands mainly exhibit tumor-suppressive characteristics. However, PAHs and HAHs not only promote the proliferation of ER-positive and HER-2-positive cells, but also promote the migration/invasion of TNBC and ER-positive cells. Endogenous ligands not only inhibit the proliferation of TNBC and ER-positive cells, but also inhibit the migration/invasion of TNBC and HER-2-positive cells. Moreover, synthetic and pharmaceutical ligands not only inhibit the proliferation and promote apoptosis of the different types of breast cancer cells, but also inhibit the migration/invasion of TNBC cells. (a) Effects of PAHs and HAHs on different types of breast cancer cells. (b) Effects of endogenous AhR ligands on different types of breast cancer cells. (c) Effects of synthetic and pharmaceutical AhR ligands on different types of breast cancer cells. AF, aminoflavone; AhR, aryl hydrocarbon receptor; ANI-7, (Z)-2-(3,4-dichlorophenyl)-3-(1H-pyrrol-2-yl) acrylonitrile; B[a]P, benzo[a]pyrene; DIM, 3,3-diindolylmethane; ER, estrogen receptor; FICZ, 6-formylindolo(3,2-b) carbazole; HAH, halogenated aromatic hydrocarbon; HCB, hexachlorobenzene; HER-2, human epidermal growth factor receptor 2; ICZ, indole (3,2-b) carbazole; ITE, 2-(1′h-indole-3′-carbonyl)-thiazole-4-carboxylic acid; IS, indoxyl-sulfate; IPA, indole propionic acid; I3C, indole-3-carbinol; kyn, kynurenine; NK150460, 5,6,7,8-tetrahydrocarcinolin-5-ol; PAH, polycyclic aromatic hydrocarbon; PCB, 3,3′,4,4′,5-pentachlorobiphenyl; TCDD, 2,3,7,8-tetrachlorodibenzo-p-dioxin; ER, estrogen receptor; TNBC, triple-negative breast cancer; α-NF, α-naphthoflavone; β-NF, β-naphthoflavone

Text mining of the figure suggests these Homo sapiens genes: TPPP3, H3P14, PAH, PC, PHB2, SIL1, NPPA, HESX1, ABCB6, ADCY1, ADCY2, ADCY3, ADCY4, ADCY5, ADCY6, ADCY7, ADCY8, ADCY9, ADCY10
